Organism: not recorded

Reactions catalysed:
Biotin-Carboxyl Carrying Protein => Biocytin

Enzyme or complex: Signal peptidase complex subunit 1 (RCG42279, Spcs1, UniProt D3ZFK5)